Pathway figure: Molecular alterations in aldosterone-producing benign adrenal cortical neoplasms
Paper: The Many Faces of Primary Aldosteronism and Cushing Syndrome: A Reflection of Adrenocortical Tumor Heterogeneity. Ozgur Mete, et al. Front Med (Lausanne). 2018;5:54. PMC5857537, F2
Possible Homo sapiens genes, matched automatically to the figure's text: KCNJ5, ATP2B3, CACNA1D, CYP11B2

Caption: Molecular alterations in aldosterone-producing benign adrenal cortical neoplasms. In normal physiology, aldosterone production by adrenal zona glomerulosa (ZG) cells is mediated by the calcium/calmodulin signaling pathway. In the resting state, ZG cells are hyperpolarized, a process mainly mediated by K+ channels. Activation of the renin–angiotensin system results in the production of angiotensin II, which binds to type 1 angiotensin II receptor (AT2R) causing inhibition of K+ currents and depolarization of cell membrane. The latter activates voltage-gated Ca2+ channel leading to influx of Ca2+ and activation of the calmodulin kinase pathway, which enables aldosterone synthesis. In primary aldosteronism, mutations implicating the K+ channels (KCNJ5), ATPases (ATP1A1, ATP2B3), and Ca2+ channels (CACNA1D) have been identified in ~60% of sporadic aldosterone-producing adenomas. These molecular alterations are thought to result in autonomous aldosterone production and cellular proliferation through aberrant activation of the calcium/calmodulin kinase signaling pathway.
